MNXR129969: acid phosphatase

Reaction: (R)-glycerate (MNXM1136254) + phosphate (MNXM9) = 1-Phospho-D-glycerate (MNXM164044) + H2O (WATER)
Not balanced or not checked.
Compounds:
- (R)-glycerate (MNXM1136254; chebi:16659), C3H5O4, charge -1, SMILES O=C([O-])[C@H](O)CO
- phosphate (MNXM9; chebi:43474), HO4P, charge -2, SMILES [H]OP(=O)([O-])[O-]
- 1-Phospho-D-glycerate (MNXM164044; sabiorkM:21015)
- H2O (WATER; mnx:WATER), H2O, charge 0, SMILES [H]O[H]
EC numbers: 3.1.3.2 (acid phosphatase)

The same reaction in each source database:
- SABIO-RK 10711: H2O + 1-Phospho-D-glycerate = Phosphate + D-Glycerate
